Target: RIC8A
Organism: Homo sapiens
Identifier: Q9NPQ8
Protein name: Chaperone Ric-8A

Regulation collected from pathway and interaction resources:
1. ATM (Serine-protein kinase ATM) acts on RIC8A [SPIKE; PMID 17525332]
2. Binding partners, no direction known: GNA13 [HINT, HPRD, Lit-BM-17; PMID 12509430, 33961781]; GNAI1 [HINT, HPRD, Lit-BM-17; PMID 12509430, 33961781, 21988832, 26186194]; GNAI2 [HINT, HPRD, Lit-BM-17; PMID 12509430, 33961781, 26186194]; GNAI3 [HINT, HPRD, Lit-BM-17; PMID 12509430, 33961781, 26186194]; GNAO1 [HINT, HPRD, Lit-BM-17; PMID 12509430, 33961781]; GNAQ [HINT, HPRD, Lit-BM-17; PMID 12509430, 16629901, 33961781, 12652642]; MAPK8IP3 [HPRD, SPIKE; PMID 16169070]; SH3GLB1 [HuRI, IntAct; PMID 32296183, 32814053]; UBQLN1 [HPRD, IntAct, SPIKE; PMID 16189514, 16713569, 21516116, 29892012, 17145710]; UBQLN4 [HPRD, SPIKE; PMID 16713569, 17145710]; ZNF585B [HPRD, SPIKE; PMID 16169070]

Intercellular roles and location: intracellular